Organism: Homo sapiens
Source: DIANA-TarBase

Experimentally supported targets (27):
- ETS2 (ETS proto-oncogene 2, transcription factor)
- MBP (myelin basic protein)
- PEX11B (peroxisomal biogenesis factor 11 beta)
- UBC (ubiquitin C)
- SMC1A (structural maintenance of chromosomes 1A)
- H2AX (H2A.X variant histone)
- RBM22 (RNA binding motif protein 22)
- MTRNR2L1 (MT-RNR2 like 1 (pseudogene))
- TNC (tenascin C)
- HERC1 (HECT and RLD domain containing E3 ubiquitin protein ligase family member 1)
- PHACTR1 (phosphatase and actin regulator 1)
- CENPB (centromere protein B)
- DST (dystonin)
- NUCLEOLIN (nucleolin multifunctional protein)
- RPS24 (ribosomal protein S24)
- APC (APC regulator of Wnt signaling pathway)
- DDX5 (DEAD-box helicase 5)
- CLK4 (CDC like kinase 4)
- DHX15 (DEAH-box helicase 15)
- EIF3M (eukaryotic translation initiation factor 3 subunit M)
- HSP90AA1 (heat shock protein 90 alpha family class A member 1)
- H1-0 (H1.0 linker histone)
- KLC1 (kinesin light chain 1)
- TC2N (tandem C2 domains, nuclear)
- GPCPD1 (glycerophosphocholine phosphodiesterase 1)
- ADI1 (acireductone dioxygenase 1)
- PRRC2A (proline rich coiled-coil 2A)

microRNA: hsa-miR-200c-5p
